glucosinolate biosynthesis from tetrahomomethionine

Organism: Arabidopsis thaliana
Source: AraCyc PMN 17

Reactions in order:
1. L-tetrahomomethionine + 2 dioxygen + 2 reduced [NADPH-hemoprotein reductase] => 3 H2O + CO2 + 2 oxidized [NADPH-hemoprotein reductase] + (E)-7-(methyltsulfanyl)heptanal oxime (EC 1.14.14.42; RXNQT-4311)
   enzyme: CYP79F2, encoded by AT1G16400.1
   enzyme: homomethionine N-monooxygenase, encoded by AT1G79370
2. (E)-7-(methyltsulfanyl)heptanal oxime + dioxygen + a reduced [NADPH-hemoprotein reductase] => 1-(methylsulfanyl)-7-aci-nitroheptane + H2O + an oxidized [NADPH-hemoprotein reductase] (RXN-11417)
   enzyme: CYP83A1 7-methylthioheptanaldoxime monooxygenase, encoded by AT4G13770.1
3. 1-(methylsulfanyl)-7-aci-nitroheptane + glutathione => (Z)-1-(glutathion-S-yl)-N-hydroxy-ω-(methylsulfanyl)heptan-1-imine + H2O (RXN-11425; spontaneous)
4. (Z)-1-(glutathion-S-yl)-N-hydroxy-ω-(methylsulfanyl)heptan-1-imine + H2O => (Z)-1-(L-cysteinylglycin-S-yl)-N-hydroxy-ω-(methylsulfanyl)heptan-1-imine + L-glutamate (EC 3.4.19.16; RXN-11433)
   enzyme: glucosinolate gamma-glutamyl hydrolase, encoded by AT4G30540
5. (Z)-1-(L-cysteinylglycin-S-yl)-N-hydroxy-ω-(methylsulfanyl)heptan-1-imine + H2O => (Z)-1-(L-cystein-S-yl)-N-hydroxy-ω-(methylsulfanyl)heptan-1-imine + glycine (EC 3.4.13.23; RXN-19592)
   no enzyme is linked to this step in the database
6. (Z)-1-(L-cystein-S-yl)-N-hydroxy-ω-(methylsulfanyl)heptan-1-imine + H2O => (Z)-ω-(methylsulfanyl)heptyl-thiohydroximate + pyruvate + ammonium (EC 4.4.1.13; RXNQT-4321)
   enzyme: cysteine-S-conjugate beta-lyase, encoded by AT4G28410, AT2G24850
   enzyme: alkylthiohydroximate C-S lyase, encoded by AT2G20610; evidence: PMID 14871316. Note: Three lines of evidence were shown to indicate SUR1 is a C-S lyase in glucosinolate biosynthesis: 1) in vivo feeding experiment to the SUR1 mutant plant with p-hydroxyphenylacetaldoxime accumulated the expected C-S lyase substrate S-(p-hydroxyphenylacetohydroximoyl)-L-cysteine; 2) the SUR1 mutant accumulates much less of all glucosinolates measured, compared with the wild type plants, including methionine-, tryptophan- and phenylalanine-derived glucosinolates. It indicates that SUR1 is involved in the C-S lyase step for all glucosinolate biosynthesis; 3) the enzyme activity was further confirmed with the recombinant protein in E. coli, with a commonly used C-S lyase substrate djenkolic acid.
7. (Z)-1-(L-cysteinylglycin-S-yl)-N-hydroxy-ω-(methylsulfanyl)heptan-1-imine + H2O => (Z)-ω-(methylsulfanyl)heptyl-thiohydroximate + L-seryl-glycine (EC 4.4.1; RXN-11441)
   enzyme: enzyme, encoded by AT4G28410, AT2G24850
   enzyme: alkylthiohydroximate C-S lyase, encoded by AT2G20610; evidence: PMID 14871316. Note: Three lines of evidence were shown to indicate SUR1 is a C-S lyase in glucosinolate biosynthesis: 1) in vivo feeding experiment to the SUR1 mutant plant with p-hydroxyphenylacetaldoxime accumulated the expected C-S lyase substrate S-(p-hydroxyphenylacetohydroximoyl)-L-cysteine; 2) the SUR1 mutant accumulates much less of all glucosinolates measured, compared with the wild type plants, including methionine-, tryptophan- and phenylalanine-derived glucosinolates. It indicates that SUR1 is involved in the C-S lyase step for all glucosinolate biosynthesis; 3) the enzyme activity was further confirmed with the recombinant protein in E. coli, with a commonly used C-S lyase substrate djenkolic acid.
   follows step 4
8. UDP-α-D-glucose + (Z)-ω-(methylsulfanyl)heptyl-thiohydroximate => H+ + 6-(methylsulfanyl)hexyl-desulfoglucosinolate + UDP (EC 2.4.1.195; RXNQT-4326)
   enzyme: UDP-glucose:thiohydroximate S-glucosyltransferase, encoded by AT1G24100; evidence: PMID 15584955. Note: The recombinant enzyme was in vitro assayed with the commercially available substrate phenylacetothiohydroximate. And the product was confirmed as the expected desulfobenzylglucosinolate. UGT74B1 does not act with IAA, or salicylic acid. The UGT74B1 mutant accumulates less than half of all glucosinolates measured, compared with the wild type plants, including methionine-, tryptophan- and phenylalanine-derived glucosinolates. It indicates that UGT74B1 is involved in the glucosylation step for all glucosinolate biosynthesis.
   follows step 6
9. 6-(methylsulfanyl)hexyl-desulfoglucosinolate + 3'-phosphoadenylyl-sulfate => adenosine 3',5'-bisphosphate + H+ + 6-(methylsulfanyl)hexyl-glucosinolate (EC 2.8.2.38; RXNQT-4331)
   enzyme: 6-methylthiohexyldesulfoglucosinolate sulfotransferase, encoded by AtSOT17 (AT1G18590); evidence: PMID 15358770, 16367753, 19077143. Note: Three sulfotransferases have been identified to specifically catalyze the sulfo transferring reaction involved in glucosinolate biosynthesis. Substrate specificity varies among the three genes in the same ecotype (C24) and between ecotypes (C24 versus Col). AtSOT16 (C24) has broad substrate specificities. Tryptophan and phenylalanine-derived desulfoglucosinolates (desulfoGS) are the best substrates. Also accepts methionine-derived desulfoGS of chain length C3, C4, C5, C6, C7 and C8, although at much lower activities. AtSOT17 (C24) has narrow substrate specificities. Does not act upon tryptophan-derived desulfoGS. Phenylalanine-derived benzyldesulfoglucosinolate is the best substrate. Also accepts methionine derived desulfoGS but has a strong preference for longer side chains, C6, C7 and C8. AtSOT18 (C24) also has narrow substrate specificities. Does not act upon tryptophan-derived desulfoGS. Accepts phenylalanine-derived desulfoGS. Also accepts methionine derived desulfoGS but has a strong preference of longer side chains, C6, C7 and C8. AtSOT18 (Col) has broad substrate specificities with trytophan, phenylalanine and methionine-derived desulfoGS. Here the enzyme data of ATSOT17 came from the C24 ecotype.
   enzyme: 6-methylthiohexyldesulfoglucosinolate sulfotransferase, encoded by AtSOT16 (AT1G74100); evidence: PMID 15358770, 16367753, 19077143. Note: Three sulfotransferases have been identified to specifically catalyze the sulfo transferring reaction involved in glucosinolate biosynthesis. Substrate specificity varies among the three genes in the same ecotype (C24) and between ecotypes (C24 versus Col). AtSOT16 (C24) has broad substrate specificities. Tryptophan and phenylalanine-derived desulfoglucosinolates (desulfoGS) are the best substrates. Also accepts methionine-derived desulfoGS of chain length C3, C4, C5, C6, C7 and C8, although at much lower activities. AtSOT17 (C24) has narrow substrate specificities. Does not act upon tryptophan-derived desulfoGS. Phenylalanine-derived benzyldesulfoglucosinolate is the best substrate. Also accepts methionine derived desulfoGS but has a strong preference for longer side chains, C6, C7 and C8. AtSOT18 (C24) also has narrow substrate specificities. Does not act upon tryptophan-derived desulfoGS. Accepts phenylalanine-derived desulfoGS. Also accepts methionine derived desulfoGS but has a strong preference of longer side chains, C6, C7 and C8. AtSOT18 (Col) has broad substrate specificities with trytophan, phenylalanine and methionine-derived desulfoGS. Here, the enzyme data of AtSOT16 came from the C24 ecotype.
   enzyme: 6-methylthiohexyldesulfoglucosinolate sulfotransferase, encoded by AtSOT18 (AT1G74090); evidence: PMID 15358770, 16367753, 19077143. Note: Three sulfotransferases have been identified to specifically catalyze the sulfo transferring reaction involved in glucosinolate biosynthesis. Substrate specificity varies among the three genes in the same ecotype (C24) and between ecotypes (C24 versus Col). AtSOT16 (C24) has broad substrate specificities. Tryptophan and phenylalanine-derived desulfoglucosinolates (desulfoGS) are the best substrates. Also accepts methionine-derived desulfoGS of chain length C3, C4, C5, C6, C7 and C8, although at much lower activities. AtSOT17 (C24) has narrow substrate specificities. Does not act upon tryptophan-derived desulfoGS. Phenylalanine-derived benzyldesulfoglucosinolate is the best substrate. Also accepts methionine derived desulfoGS but has a strong preference for longer side chains, C6, C7 and C8. AtSOT18 (C24) also has narrow substrate specificities. Does not act upon tryptophan-derived desulfoGS. Accepts phenylalanine-derived desulfoGS. Also accepts methionine derived desulfoGS but has a strong preference of longer side chains, C6, C7 and C8. AtSOT18 (Col) has broad substrate specificities with trytophan, phenylalanine and methionine-derived desulfoGS. Here the enzyme data of AtSOT18 came from the Col ecotype.
10. 6-(methylsulfanyl)hexyl-glucosinolate + dioxygen + NADPH + H+ => 6-(methylsulfinyl)hexyl-glucosinolate + H2O + NADP+ (EC 1.14.13.237; RXNQT-4336)
   enzyme: Flavin-containing monooxygenase FMO GS-OX5, encoded by GS-OX5 (AT1G12140); evidence: PMID 18799661
   enzyme: Flavin-containing monooxygenase FMO GS-OX4, encoded by GS-OX4 (AT1G62570); evidence: PMID 18799661
   enzyme: aliphatic glucosinolate S-oxygenase, encoded by AT5G07800, AT1G62600
   enzyme: 6-methylthiohexylglucosinolate S-oxygenase, encoded by GS-OX1 (AT1G65860), GS-OX3 (AT1G62560)
   enzyme: glucosinolate S-oxygenase, encoded by GS-OX2 (AT1G62540)

Genes (29): CYP79F2, CYP79C1, CYP83A1, AT4G30540, AT4G28410, SUR1, TAT3, UGT74B1, SOT17, SOT16, SOT18, FMO GS-OX5, FMO GS-OX4, AT5G07800, FMO GS-OX1, AT1G62600, FMO GS-OX2, FMO GS-OX3, CYP79F1, CYP79C2, UGT74F1, AT1G63390, AT1G12160, AT5G61290, AT1G12130, AT1G63370, AT1G62620, GGT4, AT4G28420

Identifier: PWYQT-4473
Pathway class: Glucosinolate Biosynthesis
Linked pathways: 8-(methylsulfanyl)-2-oxooctanoate -> aliphatic glucosinolate biosynthesis, side chain elongation cycle
References: PMID 19483696, 20303821, 18799661, 18458837, 12049923, 15584955, 15358770

Summary:
Supporting evidence for this pathway in Arabidopsis thaliana col: The expected taxonomic range of the pathway includes Arabidopsis thaliana col, and, enzyme(s) that catalyzes one or more of the key reactions in this pathway were predicted in Arabidopsis thaliana col. Summary from MetaCyc: General Background Glucosinolates are secondary metabolites found in 16 plant families, including agriculturally important crop plants of the Brassicaceae such cabbage, mustard, oilseed rape, and broccoli, as well as the model plant Arabidopsis thaliana, and are responsible for the typical sharp taste and odor of these plants. The glucosinolates are substituted β-thioglucoside N-hydroxysulfates that are formed from any one of eight amino acids, namely, L-alanine, L-valine, L-leucine, L-isoleucine, L-phenylalanine, L-methionine, L-tyrosine and L-tryptophan. Over 115 naturally occurring glucosinolates have been identified. Much of the diversity amongst glucosinolates arises from the addition of different sized alkyl groups to the side chain of the amino acids, principally valine, phenylalanine and methionine [PMID 18458837]. They have been grouped into aliphatic, aromatic, and indolic types, depending on whether they are derived from methionine, phenylalanine and tyrosine, or tryptophan. Indolylmethyl glucosinolates are found mainly in leaves. For a review, see [PMID 12049923]. It should be noted that the anomeric configuration of the glucosinolates is presented in the literature in an inconsistent manner, sometimes as (E)-isomers and sometimes as (Z)-isomers. However, it is now accepted that while the early oxime is in (E)-configuration, the configuration is converted to (Z) by the activity of EC 1.14.14.43, or EC 1.14.14.45, and remains as such. Glucosinolates are stored in the vacuole and come into contact with the enzyme EC 3.2.1.147 (myrosinase) upon breakage of the cell. Myrosinase de-glucosylates the glucosinolates, resulting in formation of nitriles, isothiocyanates and thiocyanates. The precise product that is formed depends on the glucosinolate and whether an epithiospecifier protein is present. The breakdown products give the typical sharp taste and odor to many of the members of brassicaceae that are eaten, such as raddish and mustard. Arabidopsis has been shown to accumulate at least 23 different glucosinolates in both seeds and leaves. About This Pathway Most of our knowledge on glucosinolate metabolism came from studies in Arabidopsis thaliana, which accumulates over 30 different glucosinolates derived from chain-elongated L-methionine (ranging from L-homomethionine to L-hexahomomethionine), L-tryptophan, and L-phenylalanine. The majority of those are the aliphatic glucosinolates derived from chain-elongated methionine. The early part of the biosynthetic pathways leading to the formation of glucosinolates is very similar to that of the pathways involved in cyanogenic glucosides biosynthesis. The pathways begin with an amino acid N-monooxygenase, which is invariably a cytochrome P450 of the CYP79 family. The enzyme catalyzes the multistep conversion of the parent amino acid (or in some cases a chain-elongated form) into the corresponding oxime, the key intermediate of both glucosinolates and cyanogenic glucosides biosynthesis [PMID 11133994, 12464638, 12609033]. In glucosinolate synthesis, the oxime is converted into a glutathione conjugate by the action of different P450 enzymes that belong to the CYP83 family [PMID 11553739, 12970475, 26361733]. Most of the glutathione moiety is cleaved off by peptidases, leaving a thiohydroximate [PMID 19483696], which is subsequently decorated with a sugar [PMID 15584955] and a sulfate group [PMID 15358770], completing the glucosinolate core structure. The side chain is subsequently modified by different tailoring enzymes, resulting in the large variety of different glucosinolates.
